CD40LG: innate immunity interactions
Curated in InnateDB. Organism: Homo sapiens.

AKNA interacts with CD40LG (physical association; CD40LG dna). electrophoretic mobility supershift assay, lymphocyte, B-lymphocyte cell line, PMID 11268217; unspecified method, PMID 11268217
CD40 physically interacts with CD40LG (physical interaction; CD40LG dna). chromatin immunoprecipitation assays, B cell, B-cell lymphoma cell, PMID 17567982
CD40LG interacts with Elavl1 (physical association; CD40LG dna). electrophoretic mobility supershift assay, T cell, PMID 12686504
EGR1 interacts with CD40LG (physical association; CD40LG dna). electrophoretic mobility supershift assay, T cell, T-lymphocyte cell line, PMID 16393964; chromatin immunoprecipitation assays, T cell, peripheral blood, PMID 16393964; chromatin immunoprecipitation assay, prostate cancer cell line, PMID 19032775
EGR3 interacts with CD40LG (physical association; CD40LG dna). chromatin immunoprecipitation assays, T cell, peripheral blood, PMID 16393964
ITGA5 interacts with CD40LG (physical association; CD40LG dna). solid phase assay, PMID 17182621
NFATC1 interacts with CD40LG (physical association; CD40LG dna). chromatin immunoprecipitation assays, B cell, diffuse large B-cell lymphoma cell, PMID 16099873
NFATC2 interacts with CD40LG (physical association; CD40LG dna). electrophoretic mobility supershift assay, T cell, T-lymphocyte cell line, PMID 16393964; chromatin immunoprecipitation assays, T cell, peripheral blood, PMID 16393964
PTBP1 interacts with CD40LG (physical association; CD40LG dna). electrophoretic mobility supershift assay, T cell, T-lymphocyte cell line, PMID 12509450
REL interacts with CD40LG (physical association; CD40LG dna). chromatin immunoprecipitation assays, B cell, diffuse large B-cell lymphoma cell, PMID 16099873
REL physically interacts with CD40LG (physical interaction; CD40LG dna). chromatin immunoprecipitation assays, B cell, B-cell lymphoma cell, PMID 17567982